# VI3VI'3(NeuAc)2-iso-nLc8-Cer
KEGG glycan G10388
Also called: (Gal)4 (Glc)1 (GlcNAc)3 (Neu5Ac)2 (Cer)1

## Properties
* Mass: 2002.8 (Cer)
* Composition: (Gal)4 (Glc)1 (GlcNAc)3 (Neu5Ac)2 (Cer)1

## Classification
* Glycan epitopes [br08111.html]

## Cross-references
* CCSD
* :
* 1748
* 1749
* 8579
* 11864
* 12350
* 15280
* 16722
* 16890
* 17418
* 18691
* 18969
* 19312
* 19358
* 21057
* 21297
* 21540
* 21710
* GlyTouCan:
* G28566CQ
* JCGGDB:
* JCGG-STR009202

## References
* Taki T et al. Human placenta gangliosides. Lipids 23:192-8 (1988) PMID:3374272
